# Signal recognition particle receptor complex
Organism: Drosophila melanogaster
Complex Portal accession: CPX-2235

Mediates the co-translational targeting of membrane and secretory proteins. The signal recognition particle (SRP, CPX-2657) binds to 9-12 large hydrophobic residues that constitute the signal sequences of nascent proteins as they emerge from the exit tunnel of the ribosome. The resulting targeting complex, composed of the SRP and the ribosome-nascent chain complex, then docks with the Signal recognition particle receptor. This interaction catalyzes the GTP-dependent transfer of the nascent chain from SRP to the protein translocation apparatus in the ER membrane. Following GTP hydrolysis, the complex dissociates.

Gene Ontology: GTPase activity (GO:0003924); signal recognition particle binding (GO:0005047); signal recognition particle receptor complex (GO:0005785); SRP-dependent cotranslational protein targeting to membrane, signal sequence recognition (GO:0006617); membrane (GO:0016020)

Components:
1. SrpRalpha (Signal recognition particle receptor subunit alpha homolog, UniProt Q9U5L1)
2. SrpRbeta (UniProt Q9VSN9)

Evidence: biological system reconstruction evidence based on inference from background scientific knowledge used in manual assertion (ECO:0005547)
References: PMID 15901661